Curated chemical-gene interactions, Comparative Toxicogenomics Database
Organism: organism not stated

The compound results in decreased activity of protein:
- CXCR4 (PMID 16005638)

Interactions in context:
- the compound binds to and results in decreased activity of CXCR4 protein (PMID 17292584)
- Particulate Matter results in increased susceptibility to [KITLG protein modified form co-treated with the compound] (PMID 22418586)

Effects on cell and tissue processes:
- the compound inhibits the reaction [CXCL12 protein results in increased cell population proliferation], in Ovary, Cell Line, Tumor (PMID 12384559)

Compound: plerixafor (MeSH C088327)
